Automatic matches of the figure's words to Homo sapiens gene names (unchecked): LPA, GDPD3, CTNNB1, LGR4

Caption: Regulation of CML stemness is independent of BCR–ABL1 oncogenic signaling. In the vast majority of mature CML cells, cell proliferation is driven by BCR–ABL1-mediated activation of the PI3K–Akt–mTORC1 signaling pathway. CML stem cells are able to maintain stem cell quiescence despite possessing the oncogene and so are TKI resistant. We have shown that Gdpd3 and lysophospholipid metabolism are essential for maintaining CML stem cell functions in vivo. Elevated lysophospholipid metabolism contributes to CML stemness by regulating an interaction between active Foxo3a and β-catenin (although the exact mechanism remains unclear). It is possible that Gdpd3-mediated lysophospholipid metabolism: (1) suppresses Akt via an LPA–LPARs pathway; (2) contributes to the biosynthesis of lipid mediators; and/or (3) participates in a gene expression program involving Gdpd3 and GPCRs by FOXO/β-catenin. Targeting any one of these elements of lysophospholipid metabolism specific to CML stem cells might provide fresh therapies to overcome disease relapse in many CML patients.
Paper: Role of Lysophospholipid Metabolism in Chronic Myelogenous Leukemia Stem Cells. Kazuhito Naka. Cancers (Basel). 2021 Jul;13(14):3434. PMC8305981, F2
Pathway figure: Lysophospholipid Metabolism in Chronic Myelogenous Leukemia Stem Cells
